Text mining of the figure suggests these Homo sapiens genes: CDC42, ILK, TIAM1, GSK3B, MAP1B, APC, NUMB

Caption: Signaling cascades in axon specification. In one immature neurite (the future axon), the extracellular matrix (ECM) activates PI3-kinase through interaction with adhesion molecules or receptors, thereby producing PIP3. Accumulated PIP3 drives two major signaling cascades: the Akt/GSK-3β/CRMP-2 pathway and the positive feedback loop composed of Cdc42, the Par complex, and Rac1. These signaling cascades regulate cytoskeletons, endocytosis, protein trafficking, and transcriptions to promote neurite elongation and to determine axon or dendrite fate.
Paper: Signaling Networks in Neuronal Polarization. Takeshi Yoshimura, et al. J Neurosci. 2006 Oct 18;26(42):10626-10630. PMC6674748, F2
Pathway figure: Signaling cascades in axon specification
